Type: antibody
Organism: Homo sapiens

Targets:
- [this antibody] down-regulates the activity of ERBB2 by binding. PMID 19010901

Regulator: ado-trastuzumab emtansine
Identifier: DB05773